Text mining of the figure suggests these Homo sapiens genes: CXCL8, EPHB2, MAPK1, MAPK3, OPN1MW, CHUK, IKBKB, MARK2, F2R, NR1I2, SLC52A2, PWAR1, PAWR, F2RL3, PWAR4, RELA, SYT1, GORASP1, WNK1, DCLK1, YAP1, RHOA

Caption: Schematic summary of thrombin-induced IL-8/CXCL8 expression signaling pathway involving DCLK1 in lung epithelial cells. It has previously been revealed that thrombin-induced ERK activation increases IKKα/β phosphorylation, which promotes p65 to translocate to the nucleus from the cytosol, resulting in IL-8/CXCL8 expression. In this report, DCLK1 is involved in thrombin-induced IL-8/CXCL8 expression via ERK and then mediates the activation of RhoA and YAP. Once YAP is activated, it moves to nucleus from cytosol, where it binds to the transcription factor p65, increasing IL-8/CXCL8 expression in human lung epithelial cells. This image was created with BioRender (https://biorender.com/)
Paper: Thrombin induces IL-8/CXCL8 expression by DCLK1-dependent RhoA and YAP activation in human lung epithelial cells. Fara Silvia Yuliani, et al. J Biomed Sci. 2022;29:95. PMC9650896, F9
Pathway figure: Thrombin induces IL-8/CXCL8 expression by DCLK1-dependent RhoA and YAP activation in human lung epithelial cells
